Organism: Homo sapiens

Regulation collected from pathway and interaction resources:
MYC (Myc proto-oncogene protein) activates [this gene product] [SPIKE; PMID 17093053]

Intercellular roles and location: intracellular

Target: ZNF614
Identifier: Q8N883
Protein name: Zinc finger protein 614